Part of the JAK-STAT model to be simplified
Systematic identifiability testing for unambiguous mechanistic modeling – application to JAK-STAT, MAP kinase, and NF-κB signaling pathway models. Tom Quaiser, et al. BMC Syst Biol. 2009;3:50-50. PMC2714303, F2

Part of the JAK-STAT model to be simplified. The activated receptor is denoted by actR. The encircled P indicates that STAT is phosphorylated.

Automatic matches of the figure's words to Homo sapiens gene names (unchecked): STAT5B, STAT2, STAT4, STAT6, STAT3, NCOA3, STAT5A, STAT1
